phosph pease (part 1 of 2)

Organism: Plasmodium falciparum 3D7
Source: Malaria Parasite Metabolic Pathways (MPMP)

Proteins in the map (part 1 of 2):
- PF3D7_1302700: ATP-dependent RNA helicase dhr1, putative
- PF3D7_1429900: ADP-dependent DNA helicase RecQ
- PF3D7_0317700: CPSF (cleavage and polyadenylation specific factor), subunit A, putative
- PF3D7_1227600: kinetochore protein SPC24, putative
- PF3D7_1227500
- PF3D7_0513600
- PF3D7_1211300: DNA helicase MCM8, putative
- PF3D7_1343400: DNA repair protein RAD5, putative
- PF3D7_1357500: DNA helicase, putative
- PF3D7_1304100: DNA ligase I
- PF3D7_1427500: DNA mismatch repair protein MSH2, putative
- PF3D7_0411900: DNA polymerase alpha
- PF3D7_0630300: DNA polymerase epsilon catalytic subunit A, putative
- PF3D7_1368800: DNA repair endonuclease XPF, putative
- PF3D7_1037600: TFIIH basal transcription factor complex helicase XBP subunit, putative
- PF3D7_1011700: DNA repair protein RAD23, putative
- PF3D7_0505500: DNA mismatch repair protein MSH6, putative
- PF3D7_0527000: DNA replication licensing factor MCM3, putative
- PF3D7_1317100: DNA replication licensing factor MCM4
- PF3D7_1211700: DNA replication licensing factor MCM5, putative
- PF3D7_0705400: DNA replication licensing factor MCM7
- PF3D7_1449400: crossover junction endonuclease MUS81, putative
- PF3D7_1433500
- PF3D7_0814200: DNA/RNA-binding protein Alba 1
- PF3D7_1006200: DNA/RNA-binding protein Alba 3
- PF3D7_0725000
- PF3D7_0408500
- PF3D7_1202900: high mobility group protein B1
- PF3D7_0705300
- PF3D7_1224300: polyadenylate-binding protein 1, putative
- PF3D7_1005500: regulator of nonsense transcripts 1, putative
- PF3D7_0219600: replication factor c subunit 1
- PF3D7_1477000
- PF3D7_0904800: replication protein A1, small fragment
- PF3D7_0820000: helicase SRCAP, putative Snf2-related CBP activator, putative
- PF3D7_1415000: uracil-DNA glycosylase
- PF3D7_1201500: XPA binding protein 1, putative
- PF3D7_0711500
- PF3D7_1119800: alternative splicing factor ASF-1, putative
- PF3D7_0106700: small ribosomal subunit assembling AARP2 protein asparagine and aspartate rich protein 2
- PF3D7_0518500: ATP-dependent RNA helicase DDX23, putative
- PF3D7_0821300: ATP-dependent RNA helicase dhx36, putative
- PF3D7_0602100
- PF3D7_1308100
- PF3D7_0811300
- PF3D7_0722500: pre-mRNA-splicing factor CWC15, putative
- PF3D7_0507600: protein caf40, putative
- PF3D7_0619400: cell division cycle protein 48 homologue, putative
- PF3D7_1459000: ATP-dependent RNA helicase DBP5
- PF3D7_0310500
- PF3D7_1418900: ATP-dependent RNA helicase DBP4, putative
- PF3D7_1031500
- PF3D7_0903400: ATP-dependent RNA helicase ddx60, putative
- PF3D7_1251500: ATP-dependent RNA helicase drs1, putative
- PF3D7_1304900: DNA-directed RNA polymerase II subunit RPB11, putative
- PF3D7_0215700: DNA-directed RNA polymerase II subunit RPB2
- PF3D7_0318200: DNA-directed RNA polymerase II subunit RPB1
- PF3D7_0303300: DNA-directed RNA polymerases I, II, and III subunit RPABC2, putative
- PF3D7_1449700
- PF3D7_0807000: YEATS domain-containing protein, putative
- PF3D7_1445900: ATP-dependent RNA helicase ddx17
- PF3D7_0817900: high mobility group protein B2
- PF3D7_0809900: jmjc domain-containing protein 1, putative
- PF3D7_1354300: large subunit rRNA methyltransferase, putative
- PF3D7_1405800
- PF3D7_1020000
- PF3D7_0914300: met-10+ like protein, putative
- PF3D7_0729500: n6-adenosine-methyltransferase mt-a70; METTL3
- PF3D7_1235500: mRNA methyltransferase, putative, METTL14
- PF3D7_0933000: cstf domain-containing protein, putative
- PF3D7_1308900: mRNA-decapping enzyme 2, putative
- PF3D7_1032100: mRNA-decapping enzyme subunit 1, putative
- PF3D7_1128200: multiprotein bridging factor type 1, putative
- PF3D7_1319300: tRNA (guanine(26)-n(2))-dimethyltransferase, putative
- PF3D7_1417200: CCR4-NOT transcription complex subunit not1, putative
- PF3D7_1346300
- PF3D7_0722600: U3 small nucleolar RNA-associated protein 7, putative
- PF3D7_1107300: polyadenylate-binding protein-interacting protein 1, putative
- PF3D7_1231600: pre-mRNA-splicing factor ATP-dependent RNA helicase PRP2, putative
- PF3D7_1022400: serine/arginine-rich splicing factor 4
- PF3D7_1132600: pre-mRNA-splicing factor 38A, putative
- PF3D7_1407300: pre-mRNA-splicing factor 38B, putative
- PF3D7_0311100
- PF3D7_1220100: pre-mRNA-processing factor 17, putative
- PF3D7_0508700: pre-mRNA-processing ATP-dependent RNA helicase PRP5, putative
- PF3D7_0218700: pre-mRNA-processing protein 45, putative
- PF3D7_0405400: pre-mRNA-processing-splicing factor 8, putative
- PF3D7_0517300: serine/arginine-rich splicing factor 1
- PF3D7_1030100: pre-mRNA-splicing factor ATP-dependent RNA helicase PRP22, putative
- PF3D7_1118500: nucleolar protein 56, putative
- PF3D7_0615400: ribonuclease, putative
- PF3D7_0823200: RNA-binding protein, putative
- PF3D7_0818000: U4/U6.U5 small nuclear ribonucleoprotein, putative
- PF3D7_0812500: RNA-binding protein, putative
- PF3D7_1002400: transformer-2 protein homolog beta, putative
- PF3D7_1004400: RNA-binding protein, putative
- PF3D7_1310700: PhIL1-interacting protein PhIP
- PF3D7_1359400: Cugbp Elav-like family member 1
- PF3D7_1405900: RNA-binding protein, putative
- PF3D7_1409800: CUGBP Elav-like family member 2
- PF3D7_1454000: RNA-binding protein, putative
- PF3D7_0416000: RNA-binding protein, putative
- PF3D7_0605100
- PF3D7_0916700: RNA-binding protein musashi, putative
- PF3D7_0920900: U4/U6 snRNA-associated-splicing factor, putative
- PF3D7_0923900: polyadenylate-binding protein 2, putative
- PF3D7_0929200: RNA-binding protein, putative
- PF3D7_1217200: multiple rna-binding domain-containing protein 1
- PF3D7_1235300: CCR4-NOT transcription complex subunit 4, putative
- PF3D7_0515000
- PF3D7_0527900
- PF3D7_0827000: ATP-dependent RNA helicase DBP10, putative
- PF3D7_0810600: ATP-dependent RNA helicase dbp1, putative
- PF3D7_1445200: ATP-dependent RNA helicase MAK5, putative
- PF3D7_0509400
- PF3D7_0511500: RNA pseudouridylate synthase, putative
- PF3D7_0812700: U1 small nuclear ribonucleoprotein c, putative
- PF3D7_1320900: RNA-binding protein, putative
- PF3D7_0709600: ribonucleases P/MRP protein subunit POP1, putative
- PF3D7_0503300: serine/arginine-rich splicing factor 12
- PF3D7_0629700: SET domain protein, putative
- PF3D7_0624600: iswi chromatin-remodeling complex atpase
- PF3D7_1461600: splicing factor 3B subunit 2, putative
- PF3D7_1234800: splicing factor 3B subunit 3, putative
- PF3D7_0610900: transcription elongation factor SPT5, putative
- PF3D7_0714500: transcription elongation factor s-II, putative
- PF3D7_0730300: AP2 domain transcription factor AP2-L, putative
- PF3D7_1007700
- PF3D7_1107800: AP2 domain transcription factor, putative
- PF3D7_1139300: ap2 domain transcription factor ap2-g5, putative
- PF3D7_1408200: AP2 domain transcription factor AP2-G2
- PF3D7_1449500: AP2 domain transcription factor, putative, AP2-O5
- PF3D7_1456000: AP2 domain transcription factorAP2-HC
- PF3D7_1466400
- PF3D7_0420300: AP2 domain transcription factor
- PF3D7_0516800: AP2 domain transcription factor AP2-O2, putative
- PF3D7_0604100
- PF3D7_0613800
- PF3D7_0622900
- PF3D7_1239200: transcription factor with AP2 domain(s)
- PF3D7_0407300: transcription factor, putative
- PF3D7_1428800
- PF3D7_0623600: splicing factor-like protein, putative
- PF3D7_1014600: transcriptional coactivator ADA2
- PF3D7_0704200: RNA cytosine C(5)-methyltransferase, putative
- PF3D7_1035000: U2 snRNA/tRNA pseudouridine synthase, putative
- PF3D7_1367100: U1 small nuclear ribonucleoprotein 70 kda homolog, putative
- PF3D7_1369700: U2 small nuclear ribonucleoprotein A', putative
- PF3D7_1468800
- PF3D7_0308900
- PF3D7_1109400
- PF3D7_1317000: U4/U6.U5 tri-snRNP-associated protein 2, putative
- PF3D7_0422500: pre-mRNA-splicing helicase BRR2, putative
- PF3D7_1110200: pre-mRNA-processing factor 6, putative
- PF3D7_1205100: O-phosphoseryl-tRNA(Sec) selenium transferase, putative
- PF3D7_1209300: telomere repeat-binding zinc finger protein, putative
- PF3D7_0719700: 40S ribosomal protein S10, putative
- PF3D7_1358800: 40S ribosomal protein S15
- PF3D7_0516200
- PF3D7_1317800: 40S ribosomal protein S19
- PF3D7_0813900: 40S ribosomal protein S16, putative
- PF3D7_1242700
- PF3D7_1421200: 40S ribosomal protein S25
- PF3D7_1026800: 40S ribosomal protein S2
- PF3D7_1465900: 40S ribosomal protein S3
- PF3D7_1342000: 40S ribosomal protein S6
- PF3D7_1441200: 60S ribosomal protein L1, putative
- PF3D7_1004000: 60S ribosomal protein L13, putative
- PF3D7_0814000: 60S ribosomal protein L13-2, putative
- PF3D7_0415900
- PF3D7_1351400: 60S ribosomal protein L17, putative
- PF3D7_1341200: 60S ribosomal protein L18, putative
- PF3D7_1309100: 60S ribosomal protein L24, putative
- PF3D7_1460700: 60S ribosomal protein L27
- PF3D7_1142500: 60S ribosomal protein L28
- PF3D7_0516900: 60S ribosomal protein L2
- PF3D7_1027800: 60S ribosomal protein L3
- PF3D7_0507100: 60S ribosomal protein L4
- PF3D7_1424100: 60S ribosomal protein L5, putative
- PF3D7_1130200: 60S ribosomal protein P0
- PF3D7_1103100: 60S acidic ribosomal protein P1, putative
- PF3D7_0729300: 60S ribosomal export protein NMD3, putative
- PF3D7_1312900: eukaryotic translation initation factor 4 gamma
- PF3D7_0501800: chromatin assembly factor 1 subunit a CAF1A
- PF3D7_1438000: eukaryotic translation initiation factor eIF2A, putative
- PF3D7_1468700
- PF3D7_0913200: elongation factor 1-beta
- PF3D7_1451100: elongation factor 2
- PF3D7_0931000: elongation factor Tu, putative
- PF3D7_1357000: elongation factor 1-alpha
- PF3D7_0728000: eukaryotic translation initiation factor 2 subunit alpha, putative
- PF3D7_0716800: eukaryotic translation initiation factor 3 subunit I, putative
- PF3D7_1212700: eukaryotic translation initiation factor 3 subunit A, putative
- PF3D7_0918300
- PF3D7_1007900: eukaryotic translation initiation factor 3 subunit d, putative
- PF3D7_1206200: eukaryotic translation initiation factor 3 subunit C, putative
- PF3D7_0517700
- PF3D7_0528200: eukaryotic translation initiation factor 3 subunit E, putative
- PF3D7_1019000: eukaryotic translation initiation factor subunit eIF2A, putative
- PF3D7_0815600: eukaryotic translation initiation factor 3 subunit G, putative
- PF3D7_1441400: FACT complex subunit SSRP1, putative
- PF3D7_1013900: translation initiation factor eIF-2B subunit delta, putative
- PF3D7_0316300: inorganic pyrophosphatase
- PF3D7_1350100
- PF3D7_1124800: ribosome biogenesis regulatory protein, putative
- PF3D7_1104000: phenylalanine--tRNA ligase beta subunit
- PF3D7_1213800: prolyl-tRNA synthetase proline--tRNA ligase
- PF3D7_1346100: protein transport protein SEC61 subunit alpha
- PF3D7_0219400: ribosome associated membrane protein RAMP4, putative
- PF3D7_0729400: ribosome biogenesis protein BRX1 homolog, putative
- PF3D7_0310600: SAC3/GNAP family-related protein, putative
- PF3D7_0717700: serine--tRNA ligase, putative
- PF3D7_1366600: signal recognition particle receptor alpha subunit
- PF3D7_1450100: signal recognition particle subunit SRP54
- PF3D7_1332800: eukaryotic translation initiation factor 6, putative
- PF3D7_0607000: translation initiation factor IF-2, putative
- PF3D7_0907600: translation initiation factor SUI1, putative
- PF3D7_1442300: tRNA import protein tRIP
- PF3D7_0807900: tyrosine--tRNA ligase
- PF3D7_1240000: 3-hydroxyisobutyryl-CoA hydrolase, putative
- PF3D7_0520900: S-adenosyl-L-homocysteine hydrolase adenosylhomocysteinase
- PF3D7_0802000: glutamate dehydrogenase, putative
- PF3D7_0305600
- PF3D7_1006800: G-strand-binding protein 2
- PF3D7_0409600: replication protein A1, large subunit
- PF3D7_0413700: lysine decarboxylase-like protein, putative
- PF3D7_1015300: methionine aminopeptidase 1b, putative
- PF3D7_1435300: glutamate synthase [NADH], putative
- PF3D7_0608800: ornithine aminotransferase
- PF3D7_1033100: S-adenosylmethionine decarboxylase/ornithine decarboxylase
- PF3D7_0922200: S-adenosylmethionine synthetase
- PF3D7_0801800: mannose-6-phosphate isomerase, putative
- PF3D7_1015900: enolase
- PF3D7_1120100: phosphoglycerate mutase, putative
- PF3D7_1426700: phosphoenolpyruvate carboxylase
- PF3D7_1453800: glucose-6-phosphate dehydrogenase-6-phosphogluconolactonase
- PF3D7_1462800: glyceraldehyde-3-phosphate dehydrogenase
- PF3D7_0618500: malate dehydrogenase
- PF3D7_0626800: pyruvate kinase
- PF3D7_0915400: ATP-dependent 6-phosphofructokinase
- PF3D7_0922500: phosphoglycerate kinase
- PF3D7_0627800: acetyl-CoA synthetase
- PF3D7_0731600: acyl-CoA synthetase
- PF3D7_0525100: acyl-CoA synthetase
- PF3D7_1238800: acyl-CoA synthetase
- PF3D7_1001600: exported lipase 2
- PF3D7_1409900: cytidine diphosphate-diacylglycerol synthase
- PF3D7_1316600: CTP:phosphocholine cytidylyltransferase
- PF3D7_1471400: diacylglycerol kinase, putative
- PF3D7_0930500: diacylglycerol kinase, putative
- PF3D7_1124600: ethanolamine kinase
- PF3D7_1347700: ethanolamine-phosphate cytidylyltransferase
- PF3D7_1212500: glycerol-3-phosphate 1-O-acyltransferase
- PF3D7_0303200: lipin, putative
- PF3D7_0920800: inosine-5'-monophosphate dehydrogenase
- PF3D7_1316100: inositol polyphosphate kinase, putative
- PF3D7_0705500
- PF3D7_0920000: elongation of fatty acids protein, putative
- PF3D7_0605900: elongation of fatty acids protein, putative
- PF3D7_0709700: monoglyceride lipase
- PF3D7_1130000
- PF3D7_1437000: N-acetyltransferase, putative
- PF3D7_1131800: oxysterol-binding protein, putative
- PF3D7_0625000: sphingomyelin synthase 1, putative
- PF3D7_0311300
- PF3D7_0515300: phosphatidylinositol 3-kinase
- PF3D7_0419900: phosphatidylinositol 4-kinase, putative
- PF3D7_1351000: phosphatidylinositol transfer protein, putative
- PF3D7_0110600: phosphatidylinositol-4-phosphate 5-kinase
- PF3D7_1343000: phosphoethanolamine N-methyltransferase
- PF3D7_1013500: phosphoinositide-specific phospholipase C
- PF3D7_0720700: phosphoinositide-binding protein px1
- PF3D7_0704400: phosphoinositide-binding protein, putative
- PF3D7_0626400
- PF3D7_1238600: sphingomyelin phosphodiesterase
- PF3D7_1321500
- PF3D7_1029600: adenosine deaminase
- PF3D7_1209500: cGMP-specific 3',5'-cyclic phosphodiesterase alpha
- PF3D7_1410200: CTP synthase
- PF3D7_1224000: GTP cyclohydrolase I
- PF3D7_1138400: guanylyl cyclase alfa Gca
- PF3D7_1325100: phosphoribosylpyrophosphate synthetase
- PF3D7_1437200: ribonucleoside-diphosphate reductase large subunit, putative
- PF3D7_1308200: carbamoyl phosphate synthetase
- PF3D7_1367500: NADH-cytochrome b5 reductase, putative
- PF3D7_1327600: nicotinamide/nicotinic acid mononucleotide adenylyltransferase
- PF3D7_1437400: pantothenate kinase 2
- PF3D7_0616000: pyridoxal kinase
- PF3D7_1359100: riboflavin kinase, putative
- PF3D7_0918900: gamma-glutamylcysteine synthetase
- PF3D7_1311800: M1-family alanyl aminopeptidase
- PF3D7_1407900: plasmepsin I
- PF3D7_1408000: plasmepsin II
- PF3D7_1408100: plasmepsin III histo-aspartic protease
- PF3D7_0414900
- PF3D7_1033700: bromodomain protein 2
- PF3D7_1223100: cAMP-dependent protein kinase regulatory subunit
- PF3D7_1027700: centrin-3
- PF3D7_0110700
- PF3D7_1104200: chromatin remodeling protein
- PF3D7_0530900: formin 1
- PF3D7_1117700: GTP-binding nuclear protein RAN/TC4
- PF3D7_1220900
- PF3D7_0616200: kinetochore protein NDC80, putative
- PF3D7_1336800: nuclear movement protein, putative
- PF3D7_0919000: nucleosome assembly protein
- PF3D7_1203700: nucleosome assembly protein
- PF3D7_0827800: SET domain protein, putative
- PF3D7_1432900: SF-assemblin, putative
- PF3D7_0303500: spindle pole body protein, putative
- PF3D7_1130700: structural maintenance of chromosomes protein 1, putative
- PF3D7_0611400: swi/snf-related matrix-associated actin-dependent regulator of chromatin
- PF3D7_1322100: set domain-containing protein 2
- PF3D7_1464000: YL1 nuclear protein, putative
- PF3D7_0617800: histone H2A
- PF3D7_0823300
- PF3D7_1227800: elongator complex protein 3, putative
- PF3D7_1205600: tetratricopeptide repeat protein, putative
- PF3D7_0925700: histone deacetylase 1
- PF3D7_1008000: histone deacetylase 2
- PF3D7_1105100
- PF3D7_0714000: histone H2B variant
